Curated chemical-gene interactions, Comparative Toxicogenomics Database
Organism: organism not stated

The compound results in increased activity of protein:
- INSR (PMID 12203022)

Compound: triaquaoxohexakis(propionato)trichromium(III) (MeSH C403535)
